Compound: alpha-L-Rhamnosyl-(1->3)-alpha-D-galactosyl-diphosphoundecaprenol
KEGG compound C17959

[Properties]
- Formula: C67H112O16P2
- Exact mass: 1234.7426
- Mol weight: 1235.54

[Reactions]
- alpha-D-Galactosyl-diphosphoundecaprenol + dTDP-L-rhamnose <=> alpha-L-Rhamnosyl-(1->3)-alpha-D-galactosyl-diphosphoundecaprenol + dTDP (R08857, EC 2.4.1.-)
- alpha-L-Rhamnosyl-(1->3)-alpha-D-galactosyl-diphosphoundecaprenol + GDP-mannose <=> alpha-D-Mannosyl-(1->4)-alpha-L-rhamnosyl-(1->3)-alpha-D-galactosyl-diphosphoundecaprenol + GDP (R08858, EC 2.4.1.-)

[Classification]
- Lipids > PR  Prenol lipids > PR03 Polyprenols > PR0303 Bactoprenol diphosphates

[Cross-references]
- PubChem: 96024179
- ChEBI: 81411
